C1a-C1b:*-C1d:C5a-C6a; C5a-C6a:S2a+*-*+O6a:C1a+O5a-C1b+O6a
KEGG reaction class RC02754 (atom-type changes at the reaction centre, the different atoms and the matched atoms)

[Substrate-product pairs]
* Acetyl-CoA / (R)-2-Hydroxybutane-1,2,4-tricarboxylate
* Acetyl-CoA / (R)-2-Ethylmalate
* Acetyl-CoA / alpha-Isopropylmalate
* Acetyl-CoA / 2-Propylmalate

[Reactions]
* Acetyl-CoA + H2O + 2-Oxoglutarate <=> (R)-2-Hydroxybutane-1,2,4-tricarboxylate + CoA (R00271)
* (R)-2-Ethylmalate + CoA <=> Acetyl-CoA + H2O + 2-Oxobutanoate (R00998)
* alpha-Isopropylmalate + CoA <=> Acetyl-CoA + 3-Methyl-2-oxobutanoic acid + H2O (R01213)
* 2-Propylmalate + CoA <=> 2-Oxopentanoic acid + Acetyl-CoA + H2O (R05063)

[Pathways]
* Lysine biosynthesis (rn00300)
* Pyruvate metabolism (rn00620)
* Metabolic pathways (rn01100)
* Biosynthesis of secondary metabolites (rn01110)
* Microbial metabolism in diverse environments (rn01120)

[Orthologs]
* 2-isopropylmalate synthase [EC:2.3.3.13] (K01649)
* homocitrate synthase [EC:2.3.3.14] (K01655)
* homocitrate synthase NifV [EC:2.3.3.14] (K02594)
* methanogen homocitrate synthase [EC:2.3.3.14 2.3.3.-] (K10977)
